Text mining of the figure suggests these Homo sapiens genes: TNF, FAS, MTOR, XIAP, GATA4, NAIP

Caption: A schematic mechanism of apoptosis in ovarian cancer and some current targeted molecular therapeutic approaches. Two main pathways of apoptosis have been elucidated: the death receptor (extrinsic) pathway and the mitochondrial (intrinsic) pathway. Targeted molecular therapeutic approaches include angiogenesis inhibitors, inhibitors of the epidermal growth factor receptor (EGFR), aurora kinase inhibitors, poly ADP Ribose Polymerase (PARP) inhibitors, platelet-derived growth factor (PDGF) receptor inhibitors, MTOR inhibitors, targeting Bcl-2 family in ovarian cancer and apoptosis, minimising expression of inhibitors of apoptosis (IAP) as target for ovarian cancer, therapeutic potential of TNF family members, wild-type p53: the genomic guardian target, interferons (IFN), integrins and insulin-like growth factor (IGF) (figure taken from Ubanako et al. )
Paper: Protein-protein interaction modulators: advances, successes and remaining challenges. Lloyd Mabonga, et al. Biophys Rev. 2019 Aug;11(4):559-581. PMC6682198, F8
Pathway figure: Schematic mechanism of apoptosis in ovarian cancer and some current targeted molecular therapeutic approaches
